Relations of Homo sapiens ZBTB43 in Comparative Toxicogenomics Database, through Pathway Commons

ZBTB43 is affected by 17beta-estradiol [PMID 20106945]; 2-palmitoylglycerol [PMID 37199045]; Copper [PMID 20971185, 24690739]; N(alpha)-methyl-L-tryptophan [PMID 31054353]; Silver [PMID 26014281]; Zinc deficiency [PMID 18593933, 22171008]; acrolein [PMID 32699268]; aflatoxin B1 [PMID 27153756]; all-trans-retinoic acid [PMID 33167477]; alpha-pinene [PMID 32699268]; benzo[a]pyrene diol epoxide I [PMID 20018196, 26238291]; celastrol [PMID 17010675]; copper(II) oxide [PMID 22077320]; copper(II) sulfate [PMID 19549813]; cyclosporin A [PMID 20106945, 25562108]; disulfiram [PMID 24690739]; gedunin [PMID 17010675]; hydrogen peroxide [PMID 21179406]; iron dichloride [PMID 35984750]; methotrexate [PMID 17400583]; methyl methanesulfonate [PMID 23649840]; methylmercury chloride [PMID 28001369]; naphthoquinone [PMID 23811387]; nickel atom [PMID 23195993]; ozone [PMID 32699268].
ZBTB43 is affected by paracetamol [PMID 21420995, 33387578]; silicon dioxide [PMID 25351596]; succimer [PMID 26378955]; urethane [PMID 28818685]; valproic acid [PMID 23179753]; volatile organic compound [PMID 32699268].